Glycogen biosynthesis in Bacillus cereus (strain AH820)

Class: Glycan biosynthesis

Member: 1,4-alpha-glucan branching enzyme GlgB, gene glgB (BCAH820_4980), UniProt B7JDF1, EC 2.4.1.18
  Transfers a segment of a (1->4)-alpha-D-glucan chain to a primary hydroxy group in a similar glucan chain.
  Evidence for the pathway: by sequence model
